SEED subsystem: YrdC-YciO-Sua5 and associated protein families

This subsystem has been originally encoded by Dr. El Yacoubi, whose contribution to the SEED database we gratefully acknowledge.

Plant-Prokaryote project SUMMARY for YciO and YciV families (in Arabidopsis: At3g01920 and At2g13840 respectively)

Most organisms harbor only one member of the YrdC/Sua5 (COG009) protein family. Exceptions include plants and several bacteria that have two homologs. Expression of the second COG009 encoding gene of E. coli, yciO, failed to complement the t6A-minus phenotype of yeast strains lacking a functional SUA5 gene (El Yacoubi, et al., 2009). The two subfamilies can also be distinguished by sequence analysis, as residues K50 and R52 are strictly conserved in the YrdC/Sua5 subfamily but absent in YciO sequences. These residues are essential for YrdC/Sua5 function as shown by site directed mutagenesis and complementation experiments.

Therefore the YciO branch of COG009 is separated in this database from the YrdC and Sua5 subfamilies, as the results presented here suggest that function of the YciO subgroup of COG0009 is distinct from that of YrdC/Sua5 (El Yacoubi, et al., 2009). It's function is still unknown.

Protein family YciV appears to be involved in strong functional coupling with the YciO subfamily (as the corresponding genes appear to co-occur and co-localize in the majority of genomes where they are present). We predict that the YciO and YciV protein families are jointly involved in yet unknown modification of RNA or proteins

REFERENCES

1. El Yacoubi B, Lyons B, Cruz Y, Reddy R, Nordin B, Agnelli F, Williamson JR, Schimmel P, Swairjo MA, de Crécy-Lagard V. 2009. The universal YrdC/Sua5 family is required for the formation of threonylcarbamoyladenosine in tRNA. Nucleic Acids Res, 37(9):2894-909.

Agari Y, Sato S, Wakamatsu T, Bessho Y, Ebihara A, Yokoyama S, Kuramitsu S, Shinkai A. X-ray crystal structure of a hypothetical Sua5 protein from Sulfolobus tokodaii strain. Proteins (2008) 70:1108–1111

Durant PC, Bajji AC, Sundaram M, Kumar RK, Davis DR. Structural effects of hypermodified nucleosides in the Escherichia coli and human tRNALys anticodon loop: the effect of nucleosides s(2)U, mcm(5)U, mcm(5)s(2)U, mnm(5)s(2)U, t(6)A, and ms(2)t(6)A. Biochemistry (2005) 44:8078–8089.

Elkins BN, Keller EB. The enzymatic synthesis of N-(purin-6-ylcarbamoyl)threonine, an anticodon-adjacent base in transfer ribonucleic acid. Biochemistry (1974) 13:4622–4628

Na JG, Pinto I, Hampsey M. Isolation and characterization of SUA5, a novel gene required for normal growth in Saccharomyces cerevisiae. Genetics (1992) 131:791–801.

Teplova M, Tereshko V, Sanishvili R, Joachimiak A, Bushueva T, Anderson WF, Egli M. The structure of the yrdC gene product from Escherichia coli reveals a new fold and suggests a role in RNA binding. Protein Sci. (2000) 9:2557–2566.

Yarian C, Townsend H, Czestkowski W, Sochacka E, Malkiewicz AJ, Guenther R, Miskiewicz A, Agris PF. Accurate translation of the genetic code depends on tRNA modified nucleosides. J. Biol. Chem. (2002) 277:16391–16395

Literature:
A neutral glycoprotease of Pasteurella haemolytica A1 specifically cleaves O-sialoglycoproteins. Abdullah KM Infection and immunity 1992 Jan, PMID 1729196
A genome-based approach for the identification of essential bacterial genes. Arigoni F Nature biotechnology 1998 Sep, PMID 9743119
A global approach to identify novel broad-spectrum antibacterial targets among proteins of unknown function. Zalacain M Journal of molecular microbiology and biotechnology 2003, PMID 15044829
Structural characterization of Salmonella typhimurium YeaZ, an M22 O-sialoglycoprotein endopeptidase homolog. Nichols CE Proteins 2006 Jul 1, PMID 16617437
Cloning, nucleotide sequence, and expression of the Pasteurella haemolytica A1 glycoprotease gene. Abdullah KM Journal of bacteriology 1991 Sep, PMID 1885539